Reaction: UDP-glucuronate 4-epimerase
KEGG reaction R01385

Equation
UDP-glucuronate <=> UDP-D-galacturonate

Compounds
- UDP-glucuronate (C00167, C15H22N2O18P2)
- UDP-D-galacturonate (C00617, C15H22N2O18P2)

Substrate-product pairs
- UDP-glucuronate / UDP-D-galacturonate (RC00289)

Pathways
- Ascorbate and aldarate metabolism (map00053)
- Amino sugar and nucleotide sugar metabolism (map00520)
- Metabolic pathways (map01100)
- Biosynthesis of cofactors (map01240)
- Biosynthesis of nucleotide sugars (map01250)

Modules
- UDP-GlcA/GalA biosynthesis, UDP-Glc => UDP-GlcA => UDP-GalA (M00999)

Enzymes
- UDP-glucuronate 4-epimerase (EC 5.1.3.6)

Orthologs
- UDP-glucuronate 4-epimerase (GAE, cap1J, K08679): Arabidopsis GAE2, GAE4, GAE6, GAE3, GAE5, GAE1

Cross-references
- RHEA: 11407
